Caption: Schematic view of the proposed pathway of carbohydrates and amino acids in growing embryos. Suc imported into seeds is cleaved by Suc synthase or invertase. Hexose phosphates are either metabolized in the glycolytic pathway to pyruvate and/or imported as Glc-6-P into the amyloplasts toward starch synthesis. It is proposed that Asn and Gln are taken up from the apoplast. PEP carboxylase catalyzes the conversion of PEP and CO2 to oxaloacetate. 2-Oxo-glutarate and oxalacetate are used as the main carbon acceptors for amino acid biosynthesis. Changes in carbohydrate metabolites, amino acids, and enzymes are indicated by color code for embryos of the line AAP-12. Values, which are decreased in transgenic embryos compared to the wild type, appear in red. Metabolites, which are increased, are shown in green, based on the data from .
Paper: Ectopic Expression of an Amino Acid Transporter (VfAAP1) in Seeds of Vicia narbonensis and Pea Increases Storage Proteins. Hardy Rolletschek, et al. Plant Physiol. 2005 Apr;137(4):1236-1249. PMC1088317, F10
Pathway figure: Schematic view of the proposed pathway of carbohydrates and amino acids in growing embryos
